ATP5F1B (Homo sapiens): relations recorded in HumanCyc
Pathway Commons derived these pairs by rule from the database's reactions. Any PMIDs belong to those reactions, and may not test the pair.

ATP5F1B catalyses a step that follows the step catalysed by AK1 [PMID 12110673]; AK2 [PMID 195572, 8843353, 9434148, 11485571, 11959398, 12110673 and 1 more]; AK3 [PMID 11485571, 11959398, 12110673, 15528193]; AK4 [PMID 12110673]; AK5 [PMID 10215863, 12110673]; AK7 [PMID 12110673]; AK8 [PMID 12110673]; DNM1 [PMID 12110673]; DNM1L [PMID 12110673]; DNM2 [PMID 12110673]; DNM3 [PMID 12110673]; GUK1 [PMID 8663313, 12110673]; LHPP [PMID 12110673]; LSG1 [PMID 12110673]; MTG1 [PMID 12110673]; NADK [PMID 11594753, 12110673]; NAXD [PMID 12110673, 21994945]; NME1 [PMID 9924799, 12110673]; NME2 [PMID 9924799, 12110673]; NME2P1 [PMID 12110673]; NME3 [PMID 12110673]; NME4 [PMID 9098850, 9099850, 11959398, 12110673, 15528193]; NME5 [PMID 12110673]; NME6 [PMID 12110673]; NME7 [PMID 12110673].
ATP5F1B catalyses a step that follows the step catalysed by NOCT [PMID 12110673, 31147539]; NTPCR [PMID 12110673, 17291528]; PPA1 [PMID 12110673]; PPA2 [PMID 12110673]; PRUNE1 [PMID 12110673].
ATP5F1B catalyses a step that precedes the step catalysed by ADCY1 [PMID 12110673]; ADCY10 [PMID 12110673]; ADCY2 [PMID 12110673]; ADCY3 [PMID 12110673]; ADCY4 [PMID 12110673]; ADCY5 [PMID 12110673]; ADCY6 [PMID 12110673]; ADCY7 [PMID 12110673]; ADCY8 [PMID 12110673]; ADCY9 [PMID 12110673]; CGAS [PMID 12110673, 30007416]; ENTPD1 [PMID 8529670, 8955160, 12110673]; ENTPD3 [PMID 12110673]; ENTPD8 [PMID 12110673]; NADK [PMID 11594753, 12110673]; NME1 [PMID 9924799, 12110673]; NME2 [PMID 9924799, 12110673]; NME2P1 [PMID 12110673]; NME3 [PMID 12110673]; NME4 [PMID 9098850, 9099850, 11959398, 12110673, 15528193]; NME5 [PMID 12110673]; NME6 [PMID 12110673]; NME7 [PMID 12110673]; OAS1 [PMID 3753689, 12110673]; OAS2 [PMID 3350819, 12110673].
ATP5F1B catalyses a step that precedes the step catalysed by OAS3 [PMID 3350819, 9880533, 12110673].